Ligand: raclopride
Type: synthetic organic

Targets:
- 5-HT1A receptor [HTR1A] (antagonist; pKi 5.2; human; PMID 9760039)
- D2 receptor [Drd2] (antagonist; pKi 7.7-9.3; rat; PMID 1975644, 10617689)
- D2 receptor [DRD2] (antagonist, selective; pKi 8.0; human; PMID 7473180)
- D3 receptor [Drd3] (antagonist; pKi 7.5; rat; PMID 1975644)
- D3 receptor [DRD3] (antagonist; pKi 7.9; human; PMID 7473180)
- D4 receptor [Drd4] (antagonist; pKi 5.7; rat; PMID 10617689)